cGAS-STING pathway in oncogenesis and cancer therapeutics
cGAS-STING pathway in oncogenesis and cancer therapeutics. Brandon Yi Da Hoong, et al. Oncotarget. 2020 Jul 28;11(30):2930-2955. PMC7392626, F1

Innate immunity is triggered by the escape of nuclear or mitochondrial dsDNA into the cytosol.

Possible Homo sapiens genes, matched automatically to the figure's text: ENPP1, CGAS, TBK1, TRAF3, TANK, TRAF2, IRF3
Possible Mus musculus genes, matched automatically to the figure's text: Enpp1, mn, Cgas, Tbk1, Traf3, Tank, Traf2, Irf3
